Organism: Homo sapiens
Modification: phosphorylation

Substrates and sites (the sources may list a subunit or partner of the modifying enzyme):
1. ACAP1: Ser554 [PhosphoSite, SIGNOR, dbPTM, phosphoELM; PMID 16256741]
2. ACIN1: Ser1180 [HPRD, PhosphoSite, SIGNOR, dbPTM, phosphoELM; PMID 18559500, 17287340]
3. ACLY: Thr447 [PhosphoSite]; Ser451 [PhosphoSite]; Ser455 [PhosphoSite, REACH, SIGNOR, Sparser, dbPTM; PMID 12107176, 26928812, 15302935, 17081983, 17924679, 18088087, 18669648, 18691976, 19369195]
4. ACOT4: Ser392 [PhosphoSite, SIGNOR; PMID 33148467]
5. ADAR: Thr1033 [PhosphoSite, SIGNOR; PMID 31095429]
6. ADARB1: Thr553 [PhosphoSite, SIGNOR; PMID 31095429]
7. ADRB2: Ser204 [KEA; PMID 9032240]; Ser345 [SIGNOR; PMID 11809767]; Ser346 [HPRD, PhosphoSite, SIGNOR, phosphoELM; PMID 11809767]
8. AGAP2: Ser472 [PhosphoSite]; Ser629 [PhosphoSite]; Ser985 [PhosphoSite, SIGNOR; PMID 19176382]
9. [this protein]: Thr72 [KEA, PhosphoSite, SIGNOR; PMID 16549426]; Ser246 [KEA, PhosphoSite, SIGNOR; PMID 16549426]
10. AKT1S1: Ser221 [KEA; PMID 18372248]; Thr246 [HPRD, KEA, NCI-PID, PhosphoSite, REACH, Reactome, SIGNOR, Sparser, dbPTM; PMID 12524439, 14973226, 18669648, 19413330, 19651622, 20068231, 17081983, 11352916, 12820960, 12869586, 17277771, 17329361, 17386266, 17510057, 19446321, 23415227, 19690332]; Thr266 [HPRD, PhosphoSite, phosphoELM]
11. ALYREF: Ser34 [PhosphoSite]; Thr219 [PhosphoSite, SIGNOR; PMID 18562279]
12. AR: Ser208 [HPRD, KEA; PMID 11404460]; Ser215 [BEL-Large-Corpus, HPRD, KEA, PhosphoSite, REACH, SIGNOR, phosphoELM; PMID 11156376, 11404460, 17470458, 18349820]; Ser260 [KEA; PMID 11156376, 11404460]; Ser792 [BEL-Large-Corpus, HPRD, KEA, PhosphoSite, REACH, SIGNOR, phosphoELM; PMID 11156376, 11404460, 18349820]
13. ARFIP2: Ser260 [PhosphoSite, SIGNOR; PMID 15809304]
14. ARHGAP19: Ser422 [PhosphoSite]
15. ARHGAP22: Ser16 [PhosphoSite]
16. ATG4B: Ser34 [PhosphoSite, REACH, SIGNOR, Sparser; PMID 29165041, 30443548, 31771238]
17. ATXN1: Ser775 [HPRD, KEA, PhosphoSite, SIGNOR, phosphoELM; PMID 12741986, 12757707]
18. AURKB: Thr73 [PhosphoSite]
19. BABAM1: Ser29 [PhosphoSite, Sparser; PMID 26027929]
20. BAD: Ser75 [BEL-Large-Corpus, HPRD, KEA, NCI-PID, PhosphoSite, SIGNOR, phosphoELM; PMID 10521512, 10837486, 10880354, 12897128, 9381178, 11983683, 15037618, 15226424, 15972258, 16403219, 17570479, 10516287, 11438654, 15452053]; Ser99 [HPRD, KEA, NCI-PID, PhosphoSite, REACH, RLIMS-P, Reactome, SIGNOR, dbPTM, phosphoELM; PMID 18669648, 19664994, 9381178, 9651683, 10880354, 11020382, 11577096, 15037618, 16044149, 16403219, 10516287, 11438654, 11544290, 15452053, 17555943, 19052636, 19703413, 21998731, 25653146, 31767884, 9346240, 10926925, 18220336, 19690332]; Ser118 [HPRD, KEA, PhosphoSite, SIGNOR, phosphoELM; PMID 10837486, 10949026, 18669648, 18707149, 20166139, 16403219, 9346240]
21. BAX: Ser184 [SIGNOR; PMID 14766748]
22. BCL10: Ser218 [PhosphoSite, REACH, RLIMS-P; PMID 16280327, 32426333]; Ser231 [PhosphoSite, REACH; PMID 16280327, 32426333]
23. BCL2L11: Ser87 [PhosphoSite, SIGNOR; PMID 16282323]
24. BCL3: Ser41 [PhosphoSite, SIGNOR; PMID 28689659]
25. BECN1: Ser234 [PhosphoSite, REACH, SIGNOR, Sparser; PMID 31852899]; Ser295 [PhosphoSite, REACH, SIGNOR; PMID 31852899]
26. BLVRA: Ser230 [SIGNOR; PMID 15870194]
27. BMI1: Ser316 [PhosphoSite, REACH, SIGNOR, Sparser; PMID 22505453, 23092893]
28. BRAF: Ser365 [HPRD, KEA, PhosphoSite, SIGNOR, phosphoELM; PMID 10869359, 11410590, 18452278, 18669648, 19651622, 20058876, 20068231, 20230923, 14688280]; Ser429 [HPRD, KEA, PhosphoSite, SIGNOR, phosphoELM; PMID 10869359, 11510412]
29. BRCA1: Thr462 [HPRD; PMID 10542266]; Thr509 [HPRD, KEA, PhosphoSite, REACH, SIGNOR, phosphoELM; PMID 10542266, 17570479, 17428466, 20832017]; Ser694 [HPRD, PhosphoSite, REACH, SIGNOR, Sparser; PMID 20085797, 32311593]; Ser1634 [HPRD, PhosphoSite]
30. BTK: Ser51 [PhosphoSite, SIGNOR; PMID 23754751]; Thr495 [PhosphoSite, SIGNOR; PMID 23754751]
31. CABLES1: Thr309 [PhosphoSite, SIGNOR; PMID 25361894]; Thr415 [PhosphoSite, SIGNOR; PMID 25361894]
32. CARD11: Ser558 [PhosphoSite, SIGNOR; PMID 24548923]; Ser644 [PhosphoSite, SIGNOR; PMID 24548923]; Ser652 [PhosphoSite, SIGNOR; PMID 24548923]
33. CARHSP1: Ser52 [HPRD, PhosphoSite, RLIMS-P, SIGNOR, phosphoELM; PMID 15910284]
34. CASP9: Ser183 [HPRD, KEA, PhosphoSite, phosphoELM; PMID 15703181, 9812896]; Ser196 [HPRD, KEA, NCI-PID, PhosphoSite, REACH, Reactome, SIGNOR, Sparser, phosphoELM; PMID 17570479, 9812896, 10529400, 15004527, 19440551, 28177918]
35. CASTOR1: Ser14 [PhosphoSite]
36. CBX3: Thr55 [PhosphoSite]; Thr89 [PhosphoSite]
37. CBY1: Ser20 [PhosphoSite, Reactome, SIGNOR; PMID 18573912]
38. CCDC88A: Ser1416 [HPRD, PhosphoSite]; Ser1417 [HPRD, KEA, PhosphoSite, SIGNOR, dbPTM; PMID 16139227, 20068231]
39. CCNF: Thr31 [PhosphoSite]; Ser577 [PhosphoSite]
40. CCT2: Ser260 [HPRD, PhosphoSite, SIGNOR; PMID 19332537]
41. CDCA7: Thr163 [PhosphoSite, SIGNOR; PMID 23166294]; Thr242 [PhosphoSite]
42. CDK2: Thr39 [HPRD, KEA, PhosphoSite, SIGNOR, Sparser; PMID 18354084, 29665367]
43. CDKN1A: Thr145 [HPRD, KEA, NCI-PID, PhosphoSite, REACH, RLIMS-P, Reactome, SIGNOR, Sparser, phosphoELM; PMID 11756412, 12431783, 15001356, 11231573, 16982699, 19440234, 24848107, 28358423]; Ser146 [HPRD, KEA, PhosphoSite, REACH, SIGNOR, Sparser, phosphoELM; PMID 11756412, 10753973, 19440234, 24848107, 31575057]
44. CDKN1B: Ser10 [HPRD, PhosphoSite, REACH, RLIMS-P, phosphoELM; PMID 16780593, 23576547]; Thr157 [HPRD, KEA, NCI-PID, PhosphoSite, REACH, RLIMS-P, Reactome, SIGNOR, Sparser, dbPTM, phosphoELM; PMID 12244301, 17570479, 12244302, 12244303, 16780593, 18570873, 20688159, 24651496, 26053093, 18593906]; Thr187 [dbPTM; PMID 12042314, 16209941]; Thr198 [HPRD, PhosphoSite, REACH, RLIMS-P, SIGNOR, Sparser, phosphoELM; PMID 12042314, 18710949, 26053093]
45. CDKN1C: Ser282 [PhosphoSite, SIGNOR; PMID 23421998]; Thr310 [PhosphoSite, SIGNOR; PMID 23421998]
46. CELF1: Ser28 [PhosphoSite]; Ser55 [PhosphoSite]
47. CFLAR: Ser273 [PhosphoSite, SIGNOR; PMID 19339247]
48. CHEK1: Ser280 [HPRD, KEA, PhosphoSite, REACH, SIGNOR, Sparser, phosphoELM; PMID 12062056, 18669648, 18691976, 19664995, 20068231, 17570479, 15107605, 20832017, 26091525]
49. CHUK: Thr23 [HPRD, KEA, NCI-PID, PhosphoSite, Reactome, SIGNOR, dbPTM, phosphoELM; PMID 10485710, 12048203, 17570479, 18515365, 19609947, 19088076]
50. CLK2: Ser34 [PhosphoSite, SIGNOR, dbPTM; PMID 20682768]; Thr127 [PhosphoSite, SIGNOR, dbPTM; PMID 20682768]
51. COPS6: Ser60 [PhosphoSite, SIGNOR; PMID 23095642]
52. CREB1: Ser133 [HPRD, KEA, PhosphoSite, phosphoELM; PMID 11018520, 11160957, 11175347, 11698596, 11909979, 11969286, 12235136, 12356771, 15733869, 7958915, 8688081, 8887554, 9528766, 9687510, 9829964]
53. CREBBP: Thr1871 [PhosphoSite]
54. CSNK2A1: Thr13 [PhosphoSite]
55. CTNNB1: Ser552 [HPRD, PhosphoSite, REACH, SIGNOR, Sparser, phosphoELM; PMID 17287208, 20858269, 21402455, 25210120, 30918250, 32272583, 32860047, 33303690]
56. CYCS: Tyr47 [PhosphoSite, SIGNOR; PMID 32781572]
57. CYTH2: Thr276 [PhosphoSite]
58. DAB2IP: Ser971 [SIGNOR; PMID 27858941]
59. DEPDC5: Ser1530 [PhosphoSite]
60. DIABLO: Ser67 [PhosphoSite]
61. DLC1: Ser327 [HPRD, KEA; PMID 16338927]; Ser329 [HPRD, KEA; PMID 16338927]; Ser567 [HPRD, KEA; PMID 16338927]; Ser764 [HPRD, KEA; PMID 16338927]; Ser1004 [HPRD, KEA, PhosphoSite; PMID 16338927]
62. DNM1L: Ser616 [PhosphoSite]
63. DNMT1: Ser143 [PhosphoSite, REACH, SIGNOR, Sparser, dbPTM; PMID 21151116, 21565170, 25949795, 26216216, 27521372]
64. DOCK6: Ser1194 [PhosphoSite, SIGNOR; PMID 23462102]
65. EDC3: Ser161 [HPRD, PhosphoSite, phosphoELM]
66. EGFR: Ser229 [PhosphoSite]
67. EIF4B: Ser422 [KEA, REACH, SIGNOR; PMID 17570479, 18836482, 25749412]
68. EIF4EBP1: Thr37 [HPRD, KEA, PhosphoSite, phosphoELM; PMID 11777913, 18669648, 19413330, 19651622, 19664995, 20068231, 10364159, 10405182, 10779345, 10942774, 11691836, 12370290, 12665511, 9092573, 9405468, 9465032]; Thr46 [HPRD, KEA, PhosphoSite, phosphoELM; PMID 11777913, 18669648, 19413330, 19651622, 19664995, 20068231, 10364159, 10405182, 10779345, 10942774, 11691836, 12370290, 12665511, 9092573, 9405468, 9465032]; Ser65 [HPRD, KEA, PhosphoSite, phosphoELM; PMID 11777913, 17287340, 18669648, 18767875, 19651622, 19664995, 20068231, 10942774, 11691836, 12105188, 12912989, 17081983, 8083223, 9092573, 9405468]
69. EMSY: Ser209 [KEA, PhosphoSite, REACH, RLIMS-P, Sparser; PMID 17570479, 22315412, 28099152, 29562639]
70. EP300: Ser1834 [HPRD, KEA, PhosphoSite, REACH, SIGNOR, phosphoELM; PMID 11116148, 17570479, 16926151, 25904863]
71. EPHA2: Ser897 [HPRD, PhosphoSite, REACH, SIGNOR, dbPTM, phosphoELM; PMID 29048432, 35869144, 17192257, 18691976, 19369195, 19573808]
72. ESR1: Ser104 [SIGNOR; PMID 11108261]; Ser106 [SIGNOR; PMID 11108261]; Ser118 [REACH, SIGNOR, Sparser; PMID 11108261, 23169992]; Ser167 [HPRD, KEA, PhosphoSite, SIGNOR, phosphoELM; PMID 11139588, 11432835, 11507039, 17570479, 7838153, 9528769, 11108261]; Ser305 [HPRD, PhosphoSite, phosphoELM]
73. EYA1: Ser299 [PhosphoSite]
74. EZH2: Ser21 [HPRD, KEA, PhosphoSite, REACH, SIGNOR, Sparser, dbPTM, phosphoELM; PMID 16224021, 22391560, 23241245, 24526064, 29864144, 30736855, 33615636, 34349243]
75. FAF1: Ser582 [PhosphoSite]
76. FANCA: Ser1149 [HPRD, KEA, PhosphoSite, SIGNOR, phosphoELM; PMID 11855836]
77. FBXO31: Ser33 [PhosphoSite, RLIMS-P, SIGNOR; PMID 29343641]
78. FBXW7: Ser227 [PhosphoSite, SIGNOR; PMID 21620836]
79. FLII: Ser436 [PhosphoSite]
80. FLNA: Ser2152 [PhosphoSite]
81. FLNC: Ser2233 [HPRD, PhosphoSite]
82. FOXA2: Thr156 [NCI-PID, PhosphoSite; PMID 14500912]; Thr162 [PhosphoSite]
83. FOXG1: Thr279 [PhosphoSite]
84. FOXO1: Thr24 [BEL-Large-Corpus, HPRD, KEA, NCI-PID, PhosphoSite, REACH, Reactome, SIGNOR, dbPTM, phosphoELM; PMID 10358014, 11410590, 17570479, 10102273, 10358075, 10377430, 11544290, 11864996, 11980723, 12456685, 12964950, 15132996, 20705244]; Ser256 [HPRD, KEA, NCI-PID, PhosphoSite, REACH, Reactome, SIGNOR, dbPTM, phosphoELM; PMID 10358014, 11410590, 12560069, 17570479, 10102273, 10358075, 10377430, 11544290, 11980723, 12456685, 15132996, 16950602, 21335550, 26363783]; Ser319 [HPRD, KEA, NCI-PID, PhosphoSite, REACH, RLIMS-P, Reactome, SIGNOR, dbPTM, phosphoELM; PMID 10358014, 11410590, 17570479, 10102273, 10358075, 11237865, 11544290, 11980723, 12456685]
85. FOXO3: Thr32 [BEL-Large-Corpus, HPRD, KEA, NCI-PID, PhosphoSite, Reactome, SIGNOR, dbPTM, phosphoELM; PMID 10102273, 11154281, 17570479, 11864996, 11953455, 11994454, 19188143, 19951971]; Ser253 [HPRD, KEA, NCI-PID, PhosphoSite, REACH, Reactome, SIGNOR, dbPTM, phosphoELM; PMID 11154281, 20068231, 10102273, 17570479, 11953455, 19188143, 19703413, 19951971, 24339054, 26579442, 21329882]; Ser315 [KEA, NCI-PID, Reactome, SIGNOR; PMID 17570479, 10102273, 11953455, 19188143, 19951971]
86. FOXO4: Thr32 [BEL-Large-Corpus, HPRD, KEA, NCI-PID, PhosphoSite, Reactome, SIGNOR, dbPTM, phosphoELM; PMID 11313479, 19664994, 16272144, 10102273, 10217147, 11864996]; Ser197 [HPRD, KEA, NCI-PID, PhosphoSite, Reactome, SIGNOR, dbPTM, phosphoELM; PMID 11313479, 16272144, 10102273, 10217147, 10518537]; Ser262 [HPRD, KEA, NCI-PID, PhosphoSite, Reactome, SIGNOR, dbPTM, phosphoELM; PMID 10217147, 11313479, 16272144, 10102273, 10518537]; Thr451 [HPRD, KEA, PhosphoSite, phosphoELM; PMID 11689711, 15538382]; Thr455 [HPRD, KEA, PhosphoSite, phosphoELM; PMID 11689711]
87. GAB2: Ser121 [KEA; PMID 11782427]; Ser159 [HPRD, KEA, PhosphoSite, SIGNOR, phosphoELM; PMID 11782427]
88. GATA1: Ser310 [HPRD, KEA, PhosphoSite, REACH, SIGNOR, Sparser, phosphoELM; PMID 16107690, 8206977, 27053161]
89. GATA2: Ser401 [HPRD, KEA, PhosphoSite, SIGNOR, Sparser; PMID 15837948, 27053161]
90. GJA1: Ser373 [PhosphoSite]
91. GSK3A: Ser21 [BEL-Large-Corpus, HPRD, KEA, NCI-PID, PhosphoSite, Reactome, SIGNOR, dbPTM, phosphoELM; PMID 11035810, 11749387, 11884598, 12054501, 18691976, 19413330, 8524413, 17192257, 19369195]
92. GSK3B: Ser9 [HPRD, KEA, NCI-PID, PhosphoSite, REACH, RLIMS-P, Reactome, SIGNOR, Sparser, dbPTM, phosphoELM; PMID 12054501, 18669648, 18691976, 11035810, 12147701, 16039586, 16543730, 8524413, 10729337, 12900420, 15026145, 15207235, 20510932, 20858269, 21559429, 22249463, 22710759, 23552696, 24950409, 25210120, 28614631, 28924223, 30013652, 32426333, 9373175, 9582355, 17192257, 19369195, 8250835]
93. H2BC11: Ser37 [PhosphoSite]
94. H2BC18: Ser37 [PhosphoSite]
95. H2BC3: Ser37 [PhosphoSite]
96. H3-3B: Ser11 [SIGNOR; PMID 12588998]
97. H3C13: Thr46 [PhosphoSite]
98. H3C3: Thr46 [PhosphoSite]
99. HES5: Ser34 [PhosphoSite]; Ser35 [PhosphoSite]
100. HJURP: Ser486 [HPRD, PhosphoSite, dbPTM; PMID 17256767, 18691976]
101. HK2: Thr473 [PhosphoSite, SIGNOR; PMID 31435020]
102. HMOX1: Ser188 [HPRD, KEA, PhosphoSite, RLIMS-P, SIGNOR; PMID 15581622]
103. HNRNPA1: Ser199 [PhosphoSite, SIGNOR, phosphoELM; PMID 18562319]
104. HSF1: Thr142 [REACH, SIGNOR, Sparser; PMID 35080342]; Ser230 [PhosphoSite, REACH, SIGNOR, Sparser; PMID 35080342]; Ser326 [PhosphoSite, REACH, SIGNOR; PMID 32408596, 35080342]
105. HSPA1A: Ser631 [PhosphoSite]
106. HSPB1: Ser82 [HPRD, PhosphoSite, REACH, SIGNOR, Sparser, phosphoELM; PMID 19593530, 22983196]
107. HTRA2: Ser212 [PhosphoSite, SIGNOR; PMID 17311912]
108. HTT: Ser419 [HPRD, KEA, PhosphoSite, SIGNOR, phosphoELM; PMID 12062094]
109. ILF3: Ser647 [PhosphoSite, SIGNOR; PMID 20870937]; Ser651 [PhosphoSite]
110. INVS: Thr864 [PhosphoSite]; Ser865 [PhosphoSite]; Thr866 [PhosphoSite]
111. IRAK1: Thr66 [HPRD, KEA, PhosphoSite; PMID 11976320]; Thr100 [HPRD, KEA, PhosphoSite, SIGNOR, phosphoELM; PMID 11976320]
112. IRS1: Ser629 [HPRD, PhosphoSite, phosphoELM]
113. ITCH: Ser257 [PhosphoSite, SIGNOR, Sparser; PMID 30517763]
114. ITGB3: Thr779 [HPRD, KEA, PhosphoSite, Reactome, SIGNOR, dbPTM, phosphoELM; PMID 10896934, 18578522]
115. IWS1: Ser720 [PhosphoSite, REACH, Sparser; PMID 24462114, 25689719, 34330897]; Thr721 [PhosphoSite, REACH, Sparser; PMID 24462114, 25689719, 34330897]
116. KAT6A: Thr369 [PhosphoSite, Reactome]
117. KDM5A: Ser225 [PhosphoSite, SIGNOR; PMID 27292631]; Thr285 [PhosphoSite, SIGNOR; PMID 27292631]; Ser287 [PhosphoSite, SIGNOR; PMID 27292631]; Thr1225 [PhosphoSite, SIGNOR; PMID 27292631]; Ser1255 [PhosphoSite, SIGNOR; PMID 27292631]
118. KHSRP: Ser193 [PhosphoSite, Reactome, SIGNOR; PMID 17177604]
119. KMT2D: Ser1331 [PhosphoSite]
120. KRT19: Ser35 [PhosphoSite]
121. KRT8: Ser432 [PhosphoSite]
122. LARP1: Ser847 [SIGNOR; PMID 28650797]; Ser1056 [SIGNOR; PMID 28650797]
123. LARP6: Ser451 [PhosphoSite, SIGNOR; PMID 26932461]
124. LMNA: Ser301 [PhosphoSite]; Ser404 [KEA, PhosphoSite, Sparser; PMID 17570479, 24794538, 27534416]
125. LONP1: Ser173 [PhosphoSite, SIGNOR; PMID 31406245]; Ser181 [PhosphoSite, SIGNOR; PMID 31406245]
126. LTB4R2: Thr324 [PhosphoSite, SIGNOR; PMID 22044535]
127. MAP2K4: Ser80 [HPRD, KEA, PhosphoSite, REACH, SIGNOR, Sparser, phosphoELM; PMID 11707464, 17570479, 15998799, 30680530]
128. MAP3K11: Thr477 [PhosphoSite]; Ser674 [HPRD, KEA, PhosphoSite, SIGNOR, phosphoELM; PMID 12458207]
129. MAP3K5: Ser83 [HPRD, KEA, PhosphoSite, REACH, SIGNOR, Sparser, phosphoELM; PMID 11154276, 14500571, 17184578, 30677014]
130. MAP3K8: Ser400 [HPRD, KEA, PhosphoSite, Reactome, SIGNOR, phosphoELM; PMID 12138205]; Ser413 [HPRD, KEA, SIGNOR, phosphoELM; PMID 12138205, 17570479]
131. MAPKAP1: Thr86 [PhosphoSite, SIGNOR, Sparser; PMID 33544134, 26235620]
132. MASTL: Thr299 [PhosphoSite, SIGNOR; PMID 32123010]
133. MAZ: Thr385 [PhosphoSite]
134. MDM2: Ser166 [HPRD, KEA, NCI-PID, PhosphoSite, Reactome, SIGNOR, Sparser; PMID 15527798, 11504915, 17570479, 11715018, 15169778, 25209720]; Ser172 [HPRD, KEA, PhosphoSite, phosphoELM; PMID 11504915, 19664995]; Ser186 [KEA, PhosphoSite, REACH, SIGNOR, Sparser; PMID 17570479, 11504915, 29311840]; Ser188 [PhosphoSite, Reactome, SIGNOR; PMID 15169778]; Ser192 [HPRD, KEA, PhosphoSite, phosphoELM; PMID 11504915]; Ser194 [PhosphoSite, phosphoELM]
135. MDM4: Ser342 [HPRD, KEA, PhosphoSite; PMID 16163388, 16511560]; Ser367 [HPRD, PhosphoNetworks, PhosphoSite, RLIMS-P, SIGNOR; PMID 18356162]
136. METTL1: Ser27 [HPRD, PhosphoSite, SIGNOR, dbPTM; PMID 15861136, 3627513]
137. MITF: Ser516 [PhosphoSite, SIGNOR; PMID 27702651]
138. MST1R: Ser1394 [KEA, NCI-PID, PhosphoSite, SIGNOR, phosphoELM; PMID 12919677, 14505491]
139. MTOR: Thr2446 [HPRD, KEA, PhosphoSite, phosphoELM; PMID 10910062, 14970221, 15905173, 17570479]; Ser2448 [BEL-Large-Corpus, HPRD, KEA, NCI-PID, PhosphoSite, REACH, SIGNOR, Sparser, phosphoELM; PMID 10910062, 18691976, 19664994, 10567225, 15208671, 15388791, 15905173, 17570479, 15051500, 1614535, 17721885, 22944293, 23888070, 29916308, 30212583, 33658929]
140. MVD: Ser96 [PhosphoSite, SIGNOR; PMID 25378391]
141. MXD1: Ser145 [PhosphoSite, SIGNOR; PMID 19526459]
142. NCF1: Ser304 [PhosphoSite, SIGNOR, phosphoELM; PMID 10559253]; Ser328 [PhosphoSite, SIGNOR, phosphoELM; PMID 10559253]
143. NCL: Thr641 [PhosphoSite]; Thr707 [PhosphoSite]
144. NCOR1: Ser1450 [PhosphoSite, SIGNOR, phosphoELM; PMID 23940660]
145. NDRG2: Ser332 [HPRD, PhosphoSite, phosphoELM]; Thr348 [HPRD, PhosphoSite, phosphoELM]
146. NF2: Ser10 [PhosphoSite]; Thr230 [PhosphoSite]; Ser315 [PhosphoSite, RLIMS-P; PMID 17891137]; Ser518 [PhosphoSite]
147. NHEJ1: Thr181 [PhosphoSite, REACH, SIGNOR, Sparser; PMID 25661488]
148. NHERF1: Thr156 [PhosphoSite]
149. NIBAN1: Ser602 [HPRD, PhosphoSite, SIGNOR, phosphoELM; PMID 22510990]
150. NLRP3: Ser5 [PhosphoSite]
151. NOS3: Ser615 [PhosphoSite, SIGNOR, phosphoELM; PMID 24379783]; Ser1177 [HPRD, KEA, NCI-PID, PhosphoSite, REACH, SIGNOR, Sparser, phosphoELM; PMID 10376603, 11696579, 20166139, 12446767, 12791703, 16043647, 16126727, 10376602, 11029403, 11044445, 11425855, 11729179, 12431978, 12759249, 17276402, 17319098, 18835939, 19654415, 20299462, 21388435, 23103584, 23306779, 25009123, 31817387, 33758788]
152. NPM1: Ser48 [PhosphoSite, SIGNOR; PMID 25071014]
153. NQO1: Ser40 [PhosphoSite, SIGNOR; PMID 31358653]; Thr128 [PhosphoSite, SIGNOR; PMID 31358653]
154. NR3C1: Ser134 [HPRD, PhosphoSite, SIGNOR, Sparser, phosphoELM; PMID 24291004, 27997540]
155. NR4A1: Ser351 [HPRD, KEA, PhosphoSite, Reactome, SIGNOR; PMID 11274386, 18669648, 16223362, 17570479]; Ser364 [HPRD, PhosphoSite, phosphoELM]
156. NSD2: Ser172 [PhosphoSite]
157. NUAK1: Ser600 [PhosphoSite, SIGNOR, dbPTM, phosphoELM; PMID 12409306]
158. PACS2: Ser437 [PhosphoSite, REACH, Sparser; PMID 19690460, 20430008]
159. PAK1: Ser199 [KEA; PMID 9032240]; Ser204 [KEA; PMID 9032240]
160. PALLD: Ser911 [HPRD, PhosphoSite, phosphoELM]; Ser1118 [PhosphoSite, SIGNOR, dbPTM; PMID 20471940, 17081983, 18669648]
161. PARK7: Thr125 [PhosphoSite, SIGNOR; PMID 32858971]
162. PCGF2: Thr334 [PhosphoSite]
163. PCK1: Ser90 [PhosphoSite, Sparser]
164. PDCD4: Ser67 [KEA, NCI-PID, PhosphoSite, REACH, RLIMS-P, SIGNOR, Sparser, dbPTM, phosphoELM; PMID 16357133, 12482958, 17053147, 18296647, 19836969, 21378410, 24405715, 25573956, 28692058, 28899909, 29806708, 30760284, 32843616, 33148274, 34727092]; Ser457 [HPRD, KEA, PhosphoSite, SIGNOR, dbPTM, phosphoELM; PMID 18669648, 16357133, 16964243, 17081983, 17287340, 18187866]
165. PDE3B: Ser295 [HPRD, KEA, PhosphoSite, SIGNOR; PMID 10454575]; Ser318 [HPRD, KEA, PhosphoSite, SIGNOR, phosphoELM; PMID 10454575, 8163498, 8626720]; Ser442 [HPRD, KEA, PhosphoSite, phosphoELM; PMID 10454575, 18669648]
166. PDK1: Thr346 [PhosphoSite, SIGNOR; PMID 27505672]
167. PEA15: Ser116 [HPRD, KEA, PhosphoSite, SIGNOR, phosphoELM; PMID 12808093, 17287340, 18212344, 18452278, 18578522, 18669648, 18767875, 19413330, 19651622, 19664995, 20068231, 20166139, 9721757]
168. PFKFB2: Ser466 [HPRD, KEA, PhosphoSite, SIGNOR, phosphoELM; PMID 12853467, 17924679, 18669648, 18767875, 19413330, 19651622, 20068231, 1322130, 17570479, 10521487]; Ser483 [HPRD, KEA, PhosphoSite, SIGNOR, phosphoELM; PMID 12853467, 18669648, 19651622, 20068231, 17570479, 23457334]
169. PFKFB3: Ser461 [HPRD, PhosphoSite, REACH, SIGNOR, phosphoELM; PMID 15896703, 28235572]
170. PHB1: Thr258 [PhosphoSite]
171. PHB2: Ser91 [PhosphoSite]; Ser176 [PhosphoSite]
172. PHF20: Ser265 [PhosphoSite]; Ser291 [PhosphoSite, Reactome, SIGNOR; PMID 22334668]
173. PIK3R6: Thr607 [PhosphoSite, SIGNOR; PMID 25753393]
174. PIKFYVE: Ser307 [HPRD, PhosphoSite, SIGNOR, phosphoELM; PMID 15546921]; Ser318 [PhosphoSite, REACH, Sparser, dbPTM; PMID 28637746, 30445978, 18669648]
175. PIP5K1C: Ser555 [PhosphoSite]
176. PKM: Ser37 [PhosphoSite]; Ser97 [PhosphoSite]; Ser202 [PhosphoSite, REACH, Sparser; PMID 27340866, 33324209]
177. PKMYT1: Ser83 [KEA; PMID 11802161]
178. PLCG1: Ser1248 [PhosphoSite]; Ser1249 [HPRD, PhosphoSite, phosphoELM]
179. PLD2: Thr175 [PhosphoSite]
180. PLN: Thr17 [REACH, SIGNOR; PMID 19696029, 25651173, 25923014]
181. POU5F1: Thr235 [SIGNOR; PMID 23041284]
182. PPARGC1A: Ser571 [SIGNOR; PMID 17554339]
183. PPARGC1B: Ser570 [HPRD, KEA; PMID 17554339]
184. PPAT: Thr397 [PhosphoSite]
185. PPP1CA: Thr320 [PhosphoSite]; Thr331 [HPRD, PhosphoSite, phosphoELM]
186. PRKAA1: Ser494 [PhosphoSite]; Ser496 [PhosphoSite, RLIMS-P, SIGNOR; PMID 24467442, 27784766]
187. PRKAA2: Ser491 [KEA; PMID 12764152]
188. PRPF19: Thr193 [PhosphoSite]
189. PTEN: Ser380 [HPRD, KEA, PhosphoSite, phosphoELM; PMID 10866658, 12077256, 11035045]; Ser385 [HPRD, KEA, PhosphoSite, phosphoELM; PMID 12077256, 12297295, 11035045, 15987703, 16107342]
190. PTK2: Ser517 [SIGNOR, Sparser; PMID 31138602]; Ser601 [SIGNOR, Sparser; PMID 31138602]; Ser695 [PhosphoSite, SIGNOR, Sparser; PMID 31138602, 23264741]; Thr700 [PhosphoSite, SIGNOR, Sparser; PMID 31138602, 23264741]
191. PTPN1: Ser50 [HPRD, KEA, PhosphoSite, SIGNOR, dbPTM, phosphoELM; PMID 11579209, 18691976, 10480872, 17081983]
192. PYGO2: Ser48 [PhosphoSite]
193. RAB3IP: Ser165 [SIGNOR; PMID 36797475]
194. RAC1: Ser71 [BEL-Large-Corpus, HPRD, KEA, PhosphoSite, REACH, SIGNOR; PMID 10617634, 18669648]
195. RAF1: Ser259 [HPRD, KEA, NCI-PID, PhosphoSite, REACH, SIGNOR, Sparser, phosphoELM; PMID 10576742, 11971957, 11997508, 18669648, 18691976, 18767875, 20068231, 20230923, 12801936, 17570479, 10576741, 12048182, 16854453, 20688159, 21745501, 31180221]
196. RALGAPA2: Ser486 [PhosphoSite, dbPTM; PMID 16490346]; Ser696 [dbPTM; PMID 16490346]; Thr715 [PhosphoSite, dbPTM; PMID 16490346]
197. RANBP3: Ser126 [HPRD, PhosphoSite, REACH, SIGNOR, Sparser, phosphoELM; PMID 18280241, 25247763]
198. RARA: Ser96 [NCI-PID, PhosphoSite, SIGNOR, dbPTM; PMID 16417524]
199. RARG: Ser371 [PhosphoSite, SIGNOR; PMID 31740618]
200. RBM8A: Ser168 [PhosphoSite]
201. RGCC: Ser45 [PhosphoSite]; Ser65 [PhosphoSite]
202. RICTOR: Thr1135 [PhosphoSite]
203. RNF11: Thr135 [HPRD, PhosphoSite, SIGNOR, dbPTM; PMID 16123141]
204. RPL13: Ser106 [PhosphoSite]
205. RPL7A: Thr106 [PhosphoSite]
206. RPS3: Thr70 [PhosphoSite, SIGNOR; PMID 20605787]
207. RPS3A: Thr10 [PhosphoSite]; Thr88 [PhosphoSite]; Ser112 [PhosphoSite]
208. RPS6: Ser236 [PhosphoSite]
209. RPS6KA3: Ser19 [PhosphoSite, SIGNOR; PMID 33574926]
210. RUNX2: Ser28 [HPRD, PhosphoSite, phosphoELM]; Ser196 [PhosphoSite, Reactome]; Thr198 [PhosphoSite, Reactome]; Thr200 [PhosphoSite, Reactome]
211. S1PR1: Thr236 [HPRD, KEA, PhosphoSite, SIGNOR, dbPTM, phosphoELM; PMID 11583630, 17570479]
212. SCYL1: Thr469 [PhosphoSite, SIGNOR; PMID 24769208]
213. SH2B2: Ser598 [KEA, SIGNOR; PMID 16141217]; Ser641 [HPRD; PMID 16141217]
214. SH3BP4: Ser246 [PhosphoSite]
215. SH3RF1: Ser304 [HPRD, PhosphoSite, SIGNOR, phosphoELM; PMID 17535800]
216. SIRT6: Ser338 [PhosphoSite, REACH, RLIMS-P, SIGNOR, Sparser; PMID 25074979, 33325563]
217. SKI: Thr458 [PhosphoSite, SIGNOR; PMID 19875456]
218. SKP2: Ser72 [PhosphoSite, REACH, RLIMS-P, SIGNOR, Sparser; PMID 19270695, 19549334, 20160512, 21963805, 22655255, 22733130, 22770219, 23567263, 23807222, 28446188]
219. SLC7A11: Ser26 [PhosphoSite, REACH; PMID 28648777]
220. SLC9A1: Ser648 [PhosphoSite]; Ser703 [HPRD, PhosphoSite, phosphoELM]; Ser796 [PhosphoSite]
221. SMAD3: Thr179 [PhosphoSite, REACH, RLIMS-P, Sparser; PMID 26297431, 31115871, 31141910]
222. SMURF1: Thr145 [RLIMS-P, SIGNOR; PMID 27036023]
223. SOX2: Thr116 [SIGNOR; PMID 30894683]; Thr118 [REACH, SIGNOR, Sparser; PMID 25042802, 29384474, 30405104, 31428613]
224. SP1: Ser42 [PhosphoSite]; Thr679 [PhosphoSite]; Ser698 [PhosphoSite]
225. SRPK2: Thr492 [PhosphoSite, SIGNOR, dbPTM; PMID 19592491]; Thr503 [HPRD, PhosphoSite]
226. SRSF3: Ser122 [PhosphoSite]; Ser128 [PhosphoSite]; Ser130 [PhosphoSite]; Ser138 [PhosphoSite]; Ser140 [PhosphoSite]
227. SSB: Thr389 [PhosphoSite]
228. SSH1: Thr826 [PhosphoSite]
229. STK3: Thr117 [PhosphoSite, SIGNOR, dbPTM; PMID 20086174, 20231902]; Thr145 [PhosphoSite]; Thr384 [PhosphoSite, SIGNOR, dbPTM; PMID 20086174, 19369195]; Thr412 [HPRD, PhosphoSite, phosphoELM]
230. STK4: Thr120 [PhosphoSite, SIGNOR, dbPTM; PMID 19940129]; Thr183 [PhosphoSite]; Thr387 [KEA, PhosphoSite, REACH, SIGNOR, Sparser, dbPTM; PMID 17726016, 19737514, 23431053, 19369195]
231. SYTL1: Ser241 [PhosphoSite, SIGNOR; PMID 15998322]
232. TAL1: Thr90 [PhosphoSite, SIGNOR, Sparser, phosphoELM; PMID 15930267, 19406989]
233. TARBP2: Ser283 [PhosphoSite, SIGNOR; PMID 27407113]; Ser286 [SIGNOR; PMID 27407113]
234. TBC1D1: Thr596 [PhosphoSite]
235. TBC1D4: Ser318 [NCI-PID, PhosphoSite, Reactome; PMID 11994271, 12637568, 15616009]; Ser341 [PhosphoSite, Reactome]; Thr568 [PhosphoSite]; Ser570 [NCI-PID, PhosphoSite, Reactome; PMID 11994271, 12637568, 15616009]; Ser588 [NCI-PID, PhosphoSite, Reactome, dbPTM; PMID 11994271, 12637568, 15616009, 16083285, 16964243, 17081983, 18220336, 18669648, 19413330, 19690332]; Thr642 [NCI-PID, PhosphoSite, REACH, Reactome, SIGNOR, dbPTM, phosphoELM; PMID 11994271, 12637568, 15616009, 16880201, 18771725]; Ser666 [PhosphoSite]; Ser751 [PhosphoSite, Reactome]
236. TBC1D7: Ser124 [PhosphoSite]
237. TENT2: Ser110 [PhosphoSite]; Ser116 [PhosphoSite, REACH, SIGNOR, Sparser; PMID 31057087]
238. TERF1: Thr273 [PhosphoSite]; Thr358 [PhosphoSite]
239. TERT: Ser227 [HPRD, KEA, PhosphoSite, SIGNOR, phosphoELM; PMID 10224060, 17570479]; Ser824 [HPRD, KEA, NCI-PID, PhosphoSite, SIGNOR, phosphoELM; PMID 17570479, 10224060]
240. TFEB: Ser467 [PhosphoSite]
241. TIAM1: Ser231 [PhosphoSite]
242. TIFA: Thr9 [PhosphoSite, SIGNOR; PMID 27965388]
243. TKT: Thr382 [PhosphoSite, SIGNOR; PMID 24981175]; Ser387 [PhosphoSite]
244. TMIGD2: Ser220 [PhosphoSite, SIGNOR; PMID 31341021]
245. TOPBP1: Ser1159 [PhosphoSite]
246. TP53RK: Ser250 [KEA, PhosphoSite, REACH, RLIMS-P, SIGNOR; PMID 17712528, 28412249]
247. TSC2: Ser939 [HPRD, KEA, NCI-PID, PhosphoSite, Reactome, SIGNOR, dbPTM, phosphoELM; PMID 12438239, 15342917, 16636147, 18707149, 12150915, 17570479, 12172553, 12820960, 17386266]; Ser981 [HPRD, PhosphoSite, phosphoELM]; Ser1130 [KEA; PMID 12364343]; Thr1418 [KEA; PMID 12150915]; Thr1419 [KEA; PMID 12150915]; Thr1462 [HPRD, KEA, NCI-PID, PhosphoSite, Reactome, SIGNOR, dbPTM, phosphoELM; PMID 12150915, 15342917, 19664994, 17570479, 12172553, 12820960, 17386266, 19690332]
248. TSPYL5: Thr120 [PhosphoSite]
249. TTC3: Ser378 [PhosphoSite, SIGNOR, dbPTM; PMID 20059950]
250. TWIST1: Ser42 [PhosphoSite, REACH, SIGNOR, Sparser; PMID 20400976, 25847239, 26759241, 28099910, 29314610, 33808323]; Thr121 [PhosphoSite, REACH, Sparser; PMID 26759241, 27623213, 28099910, 33808323]; Ser123 [PhosphoSite, REACH, Sparser; PMID 26759241, 27623213, 33808323]
251. UBE2S: Thr152 [PhosphoSite, REACH, RLIMS-P, SIGNOR, Sparser; PMID 27593939, 29562639, 34123793]
252. UPF1: Thr151 [SIGNOR; PMID 35675814]
253. USP14: Ser432 [PhosphoSite, SIGNOR; PMID 26523394]
254. USP35: Ser613 [PhosphoSite]
255. USP4: Ser445 [PhosphoSite, SIGNOR; PMID 22706160]
256. VCP: Ser352 [PhosphoSite, SIGNOR, phosphoELM; PMID 16551632]; Ser746 [PhosphoSite, SIGNOR, phosphoELM; PMID 16551632]; Ser748 [PhosphoSite, SIGNOR, phosphoELM; PMID 16551632]
257. VIM: Ser39 [HPRD, PhosphoSite, REACH, SIGNOR, Sparser, phosphoELM; PMID 20856200, 31862882, 32153503, 34419139]
258. WEE1: Ser642 [HPRD, KEA, PhosphoSite, phosphoELM; PMID 15964826]
259. WNK1: Thr60 [HPRD, KEA, PhosphoSite, RLIMS-P, SIGNOR, phosphoELM; PMID 16081417, 21355052]
260. WT1: Ser67 [PhosphoSite]
261. XIAP: Ser87 [HPRD, KEA, PhosphoSite, SIGNOR, dbPTM, phosphoELM; PMID 14645242, 17698078]
262. YAP1: Ser127 [HPRD, KEA, PhosphoSite, SIGNOR, phosphoELM; PMID 12535517, 18669648, 19651622, 20068231]
263. YBX1: Ser102 [HPRD, KEA, PhosphoSite, REACH, SIGNOR, dbPTM, phosphoELM; PMID 16354698, 19651622, 19664994, 15806160, 17081983, 19036157, 34266873]
264. YWHAZ: Ser58 [HPRD, KEA, PhosphoSite, SIGNOR, dbPTM, phosphoELM; PMID 11956222, 12861023, 16376338, 9705322, 12865427, 15883165]; Ser184 [HPRD, KEA, PhosphoSite, phosphoELM; PMID 11956222, 15071501]
265. ZFP36L1: Ser92 [PhosphoSite, REACH, Reactome, SIGNOR; PMID 15538381, 19672455, 22701344, 27708140]; Ser203 [PhosphoSite, REACH, Reactome; PMID 22701344]
266. ZNF322: Thr150 [PhosphoSite]; Ser224 [PhosphoSite]; Thr234 [PhosphoSite]; Thr262 [PhosphoSite]
267. ZRANB1: Ser78 [PhosphoSite, SIGNOR; PMID 29748601]; Thr117 [PhosphoSite, SIGNOR; PMID 29748601]
268. ZYX: Ser142 [HPRD, PhosphoSite, SIGNOR, phosphoELM; PMID 17572661]

Enzyme: AKT1
Protein name: RAC-alpha serine/threonine-protein kinase